Organism: Homo sapiens
Source: PhosphoSitePlus regulatory sites

Modified sites with a known effect (1):
- Y473 phosphorylation: VSSKRIPyAPSGEIP | function: molecular association, regulation | process: carcinogenesis, induced; cell motility, induced; RNA stability, induced; transcription, induced | protein binding: HuR (induced) | other binding: Other (induced); Other (disrupted) | note: induces binding to UDP-Glc and hence disrupting interaction of HUR with UDP-Glc, facilitates easy release of UDP-GlcUA | PMID 31243371; 36896759

Protein: UGDH (UDP-glucose 6-dehydrogenase)
Protein type: Carbohydrate Metabolism - amino sugar and nucleotide sugar; Carbohydrate Metabolism - ascorbate and aldarate; Carbohydrate Metabolism - pentose and glucuronate interconversions; Carbohydrate Metabolism - starch and sucrose; EC 1.1.1.22; Motility/polarity/chemotaxis; Oxidoreductase
UniProt: O60701
